Bcl2l14 (MGI:MGI:1914063)
Organism: Mus musculus
Type: Gene Ontology causal activity model

Annotated activities:
- Bcl2l14 acts causally upstream of or within apoptotic process [automatically integrated combinatorial: PMID 12819136]
- Bcl2l14 acts causally upstream of or within regulation of apoptotic process [automatically integrated combinatorial: PMID 12819136]